hexadecanoate ester + H2O = an aliphatic alcohol + hexadecanoate + H(+)
Rhea reaction RHEA:47392

Left side:
- hexadecanoate ester: CHEBI:25835; formula C16H31O2R, charge 0; SMILES *OC(=O)CCCCCCCCCCCCCCC
- H2O [water]: CHEBI:15377; formula H2O, charge 0; SMILES O
Right side:
- an aliphatic alcohol [aliphatic alcohol]: CHEBI:2571; formula HOR, charge 0; SMILES *O
- hexadecanoate: CHEBI:7896; formula C16H31O2, charge -1; SMILES CCCCCCCCCCCCCCCC(=O)[O-]
- H(+) [hydron]: CHEBI:15378; formula H, charge 1; SMILES [H+]
Reaction SMILES (left to right): *OC(=O)CCCCCCCCCCCCCCC.[H]O[H]>>*O.CCCCCCCCCCCCCCCC(=O)[O-].[H+]
Status: approved, chemically balanced.
Gene Ontology function: GO:0106435 carboxylesterase activity
Specific form of: a fatty acid ester + H2O = an aliphatic alcohol + a fatty acid + H(+) (RHEA:59388)

Enzymes curated in Swiss-Prot (16 proteins, 9 organisms):
- Arabidopsis thaliana (Mouse-ear cress): At3g26430, GDSL esterase/lipase At3g26430 (Q9LIN2; physiological direction left-to-right; experimental; PMID:23430565)
- Homo sapiens (Human): ABHD2, Monoacylglycerol lipase ABHD2 (P08910; physiological direction left-to-right; experimental; PMID:27247428)
- Kineococcus radiotolerans (strain ATCC BAA-149 / DSM 14245 / SRS30216): cut, Cutinase (A6WFI5; physiological direction left-to-right; experimental; PMID:34705546)
- Mycobacterium tuberculosis (strain ATCC 25618 / H37Rv): lipY, Triacylglycerol lipase (I6Y2J4; experimental; PMID:26398213); lipQ, Esterase LipQ (I6Y9F7; experimental; PMID:26398213); lipV, Lipase LipV (L0TC47; experimental; PMID:24234750); lipU, Esterase LipU (O53424; experimental; PMID:26398213); cut6, Carboxylesterase/lipase Culp6 (O53581; physiological direction left-to-right; experimental; PMID:19225166); lipL, Esterase/beta-lactamase LipL (P71778; experimental; PMID:26398213, PMID:26672466)
- Thermobifida fusca (Thermomonospora fusca): cut_1, Cutinase cut1 (G8GER6; physiological direction left-to-right; experimental; PMID:23604968); cut2, Cutinase cut2 (Q6A0I4; physiological direction left-to-right; experimental; PMID:23604968)
- Bos taurus (Bovine): ABHD2, Monoacylglycerol lipase ABHD2 (Q5EA42; physiological direction left-to-right; by similarity)
- Danio rerio (Zebrafish) (Brachydanio rerio): abhd2b, Monoacylglycerol lipase ABHD2 (Q05AK6; physiological direction left-to-right; by similarity); abhd2a, Monoacylglycerol lipase ABHD2 (Q802V6; physiological direction left-to-right; by similarity)
- Macaca fascicularis (Crab-eating macaque) (Cynomolgus monkey): ABHD2, Monoacylglycerol lipase ABHD2 (Q4R2Y9; physiological direction left-to-right; by similarity)
- Mus musculus (Mouse): Abhd2, Monoacylglycerol lipase ABHD2 (Q9QXM0; physiological direction left-to-right; by similarity)

Literature: PMID:27247428, PMID:25224799, PMID:26212120, PMID:24234750, PMID:26398213, PMID:11029590, PMID:23430565
